2,6-dioxo-6-phenylhexa-3-enoate/TCOA hydrolase
KEGG ortholog K22677
Symbol: bphD
EC: 3.7.1.-

[Reactions catalysed]
- 6-Oxo-2-hydroxy-7-(4'-chlorophenyl)-3,8,8-trichloroocta-2E,4E,7E-trienoate + H2O <=> 2-(4'-Chlorophenyl)-3,3-dichloropropenoate + 2-Hydroxy-3-chloropenta-2,4-dienoate (R05363)

[Pathways]
- Dioxin degradation (map00621)
- Metabolic pathways (map01100)
- Microbial metabolism in diverse environments (map01120)
- Degradation of aromatic compounds (map01220)

[Cross-references]
- COG: COG0596

[References]
- Nguyen PA et al. Gene cluster and regulation system for 1,1-dichloro-2,2-bis(4-chlorophenyl)ethylene (DDE) degradation in Janibacter sp.  TYM3221. J Biosci Bioeng 116:91-100 (2013) doi:10.1016/j.jbiosc.2013.01.007
